Cell_adhesion
Type: phenotype
Organism: Homo sapiens
Identifier: SIGNOR-PH7

Curated causal relations that act on it:
- A1/b1 integrin (complex: ITGB1, ITGA1) up-regulates Cell_adhesion (phenotype) (indirect).
  Evidence (PMID 25388208; Homo sapiens): Integrin-mediated cell adhesion is important for development, immune responses, hemostasis and wound healing.
- A10/b1 integrin (complex: ITGA10, ITGB1) up-regulates Cell_adhesion (phenotype) (indirect).
  Evidence (PMID 25388208; Homo sapiens): Integrin-mediated cell adhesion is important for development, immune responses, hemostasis and wound healing.
- A11/b1 integrin (complex: ITGB1, ITGA11) up-regulates Cell_adhesion (phenotype) (indirect).
  Evidence (PMID 25388208; Homo sapiens): Integrin-mediated cell adhesion is important for development, immune responses, hemostasis and wound healing.
- A2/b1 integrin (complex: ITGB1, ITGA2) up-regulates Cell_adhesion (phenotype) (indirect).
  Evidence (PMID 25388208; Homo sapiens): Integrin-mediated cell adhesion is important for development, immune responses, hemostasis and wound healing.
- A3/b1 integrin (complex: ITGB1, ITGA3) up-regulates Cell_adhesion (phenotype) (indirect).
  Evidence (PMID 25388208; Homo sapiens): Integrin-mediated cell adhesion is important for development, immune responses, hemostasis and wound healing.
- A4/b1 integrin (complex: ITGB1, ITGA4) up-regulates Cell_adhesion (phenotype) (indirect).
  Evidence (PMID 25388208; Homo sapiens): Integrin-mediated cell adhesion is important for development, immune responses, hemostasis and wound healing.
- A4/b7 integrin (complex: ITGA4, ITGB7) up-regulates Cell_adhesion (phenotype) (indirect).
  Evidence (PMID 25388208; Homo sapiens): Integrin-mediated cell adhesion is important for development, immune responses, hemostasis and wound healing.
- A5/b1 integrin (complex: ITGB1, ITGA5) up-regulates Cell_adhesion (phenotype) (indirect).
  Evidence (PMID 25388208; Homo sapiens): Integrin-mediated cell adhesion is important for development, immune responses, hemostasis and wound healing.
- A6/b1 integrin (complex: ITGB1, ITGA6) up-regulates Cell_adhesion (phenotype) (indirect).
  Evidence (PMID 25388208; Homo sapiens): Integrin-mediated cell adhesion is important for development, immune responses, hemostasis and wound healing.
- A6/b4 integrin (complex: ITGB4, ITGA6) up-regulates Cell_adhesion (phenotype) (indirect).
  Evidence (PMID 25388208; Homo sapiens): Integrin-mediated cell adhesion is important for development, immune responses, hemostasis and wound healing.
- A8/b1 integrin (complex: ITGB1, ITGA8) up-regulates Cell_adhesion (phenotype) (indirect).
  Evidence (PMID 25388208; Homo sapiens): Integrin-mediated cell adhesion is important for development, immune responses, hemostasis and wound healing.
- A9/b1 integrin (complex: ITGB1, ITGA9) up-regulates Cell_adhesion (phenotype) (indirect).
  Evidence (PMID 25388208; Homo sapiens): Integrin-mediated cell adhesion is important for development, immune responses, hemostasis and wound healing.
- AD/b2 integrin (complex: ITGB2, ITGAD) up-regulates Cell_adhesion (phenotype) (indirect).
  Evidence (PMID 25388208; Homo sapiens): Integrin-mediated cell adhesion is important for development, immune responses, hemostasis and wound healing.
- AE/b7 integrin (complex: ITGB7, ITGAE) up-regulates Cell_adhesion (phenotype) (indirect).
  Evidence (PMID 25388208; Homo sapiens): Integrin-mediated cell adhesion is important for development, immune responses, hemostasis and wound healing.
- AIIB/b3 integrin (complex: ITGB3, ITGA2B) up-regulates Cell_adhesion (phenotype) (indirect).
  Evidence (PMID 25388208; Homo sapiens): Integrin-mediated cell adhesion is important for development, immune responses, hemostasis and wound healing.
- AL/b2 integrin (complex: ITGB2, ITGAL) up-regulates Cell_adhesion (phenotype) (indirect).
  Evidence (PMID 25388208; Homo sapiens): Integrin-mediated cell adhesion is important for development, immune responses, hemostasis and wound healing.
- AM/b2 integrin (complex: ITGB2, ITGAM) up-regulates Cell_adhesion (phenotype) (indirect).
  Evidence (PMID 25388208; Homo sapiens): Integrin-mediated cell adhesion is important for development, immune responses, hemostasis and wound healing.
- AX/b2 integrin (complex: ITGB2, ITGAX) up-regulates Cell_adhesion (phenotype) (indirect).
  Evidence (PMID 25388208; Homo sapiens): Integrin-mediated cell adhesion is important for development, immune responses, hemostasis and wound healing.
- Av/b1 integrin (complex: ITGB1, ITGAV) up-regulates Cell_adhesion (phenotype) (indirect).
  Evidence (PMID 25388208; Homo sapiens): Integrin-mediated cell adhesion is important for development, immune responses, hemostasis and wound healing.
- Av/b2 integrin (complex: ITGB2, ITGAV) up-regulates Cell_adhesion (phenotype) (indirect).
  Evidence (PMID 25388208; Homo sapiens): Integrin-mediated cell adhesion is important for development, immune responses, hemostasis and wound healing.
- Av/b3 integrin (complex: ITGB3, ITGAV) up-regulates Cell_adhesion (phenotype) (indirect).
  Evidence (PMID 25388208; Homo sapiens): Integrin-mediated cell adhesion is important for development, immune responses, hemostasis and wound healing.
- Av/b5 integrin (complex: ITGAV, ITGB5) up-regulates Cell_adhesion (phenotype) (indirect).
  Evidence (PMID 25388208; Homo sapiens): Integrin-mediated cell adhesion is important for development, immune responses, hemostasis and wound healing.
- Av/b6 integrin (complex: ITGAV, ITGB6) up-regulates Cell_adhesion (phenotype) (indirect).
  Evidence (PMID 25388208; Homo sapiens): Integrin-mediated cell adhesion is important for development, immune responses, hemostasis and wound healing.
- Av/b8 integrin (complex: ITGAV, ITGB8) up-regulates Cell_adhesion (phenotype) (indirect).
  Evidence (PMID 25388208; Homo sapiens): Integrin-mediated cell adhesion is important for development, immune responses, hemostasis and wound healing.
- CADM2 (Cell adhesion molecule 2) up-regulates Cell_adhesion (phenotype) (indirect).
  Evidence (PMID 17967169; Homo sapiens, oligodendrocyte): The adhesion molecule Necl-3/SynCAM-2 localizes to myelinated axons, binds to oligodendrocytes and promotes cell adhesion.
- SERPINE1 (Plasminogen activator inhibitor 1) up-regulates Cell_adhesion (phenotype) (indirect).
  Evidence (PMID 10368279; Homo sapiens): Pai-1 is now being identified as a key player in the link between coagulation and the cell adhesion pathways involved in tissue remodeling and metastasis. Active pai-1 (but not its latent or cleaved forms) binds tightly to the adhesive glycoprotein vitronectin in the extracellular matrix.
- a7/b1 integrin (complex: ITGB1, ITGA7) up-regulates Cell_adhesion (phenotype) (indirect).
  Evidence (PMID 25388208; Homo sapiens): Integrin-mediated cell adhesion is important for development, immune responses, hemostasis and wound healing.